Relations of Homo sapiens NKAIN2 in Comparative Toxicogenomics Database, through Pathway Commons
Pathway Commons computed the links between genes from records about chemicals. Many just mean that two genes share a chemical or a treatment in the cited papers.

NKAIN2 has its expression controlled by NOG [PMID 27188386].
NKAIN2 is affected by Aflatoxin B2 alpha [PMID 30157460]; Arsenic [PMID 25304211]; N-methyl-4-phenylpyridinium [PMID 24810058]; O-methyleugenol [PMID 32234424]; aflatoxin B1 [PMID 27153756, 30157460]; all-trans-retinoic acid [PMID 21934132]; benzo[a]pyrene [PMID 20106945, 21871943, 27901495, 30157460]; benzo[e]pyrene [PMID 30157460]; bisphenol A [PMID 31601247]; cyclosporin A [PMID 20106945]; dorsomorphin [PMID 27188386]; methapyrilene [PMID 30157460]; paracetamol [PMID 26690555]; sunitinib [PMID 31533062]; triclosan [PMID 30510588]; valproic acid [PMID 24383497, 24896083, 25979313, 26272509, 27188386].